# 12'-apo-Carotenal
KEGG compound C19812

[Properties]
- Formula: C14H17OR

[Reactions]
- 9-cis-Epoxycarotenoid + Oxygen <=> Xanthoxin + 12'-apo-Carotenal (R09682, EC 1.13.11.51)

[Cross-references]
- PubChem: 135626279
